Reaction: 22alpha-Hydroxy-campesterol (MNXM1371628) + [Reduced NADPH---hemoprotein reductase] (MNXM728239) + O2 (MNXM735438) = (22R,23R)-22,23-Dihydroxycampesterol (MNXM1371989) + [Oxidized NADPH---hemoprotein reductase] (MNXM729103) + H2O (WATER)
Not balanced or not checked.
Compounds:
- 22alpha-Hydroxy-campesterol (MNXM1371628; keggC:C15795), C28H48O2, charge 0, SMILES CC(C)[C@H](C)C[C@H](O)[C@@H](C)[C@H]1CCC2[C@@H]3CC=C4C[C@@H](O)CC[C@]4(C)[C@H]3CC[C@@]21C
- [Reduced NADPH---hemoprotein reductase] (MNXM728239; keggC:C03024)
- O2 (MNXM735438; chebi:15379), O2, charge 0, SMILES O=O
- (22R,23R)-22,23-Dihydroxycampesterol (MNXM1371989; keggC:C16252), C28H48O3, charge 0, SMILES CC(C)[C@H](C)[C@@H](O)[C@H](O)[C@@H](C)[C@H]1CCC2[C@@H]3CC=C4C[C@@H](O)CC[C@]4(C)[C@H]3CC[C@@]21C
- [Oxidized NADPH---hemoprotein reductase] (MNXM729103; keggC:C03161)
- H2O (WATER; mnx:WATER), H2O, charge 0, SMILES [H]O[H]

The same reaction in each source database:
- KEGG: 22alpha-Hydroxy-campesterol + [Reduced NADPH---hemoprotein reductase] + Oxygen <=> (22R,23R)-22,23-Dihydroxycampesterol + [Oxidized NADPH---hemoprotein reductase] + H2O

Names: 22alpha-hydroxy-campesterol,[reduced NADPH---hemoprotein reductase]:oxygen oxidoreductase (C-23-hydroxylating); 22alpha-hydroxysteroid 23-monooxygenase
EC numbers: 1.14.14.147 (22alpha-hydroxysteroid 23-monooxygenase)
Source identifiers: KEGG R07786
MetaNetX MNXR150081
